Uncovering outer-sphere mechanisms governing chemoselectivity in copper-photocatalyzed ATRA reactions of CF3SO2Cl with alkenes
Uncovering outer-sphere mechanisms governing chemoselectivity in copper-photocatalyzed ATRA reactions of CF3SO2Cl with alkenes. Farshad Shiri, et al. Chem Sci. 2025 Dec 10;17(6). PMC12709544, F1

(a–d) Experimentally observed product selectivity in copper-photocatalyzed ATRA reactions of CF3SO2Cl with four representative alkene substrates S1–S4. (e) Structure of the photocatalyst [Cu(dap)2]Cl. (f) Previously proposed mechanism by Pham et al., featuring inner-sphere (ISET) and outer-sphere (OSET) SET pathways. (g) Their evaluation of a cationic mechanism involving five-coordinate Cu(ii) complexes as oxidants. (h) Mechanism (i) proposed in this work: an S(vi)/S(iv) redox cycling pathway responsible for RSO2Cl formation. (i) Mechanism (ii) proposed in this work: a 2c–3e Cl-coordination-induced outer-sphere SET mechanism accounting for RCl formation
